Antiviral innate immune response enabled by otud6b Drer
GO-CAM causal activity model. Organism: Danio rerio.

Activities:
1. activity of otud6b [PMID 34183367]
   is causally upstream of or within antiviral innate immune response [PMID 34183367]

Gene products: otud6b